Relations of Homo sapiens PTPRN2 in Comparative Toxicogenomics Database, through Pathway Commons
This database curates links between chemicals and genes. Its gene-to-gene pairs are inferred by rule, often only because both genes are linked to the same chemical, so the cited papers may not show a direct effect.

PTPRN2 has its expression controlled by NOG [PMID 27188386].
PTPRN2 is affected by 17beta-hydroxy-5alpha-androstan-3-one [PMID 29581250]; 2,3,7,8-tetrachlorodibenzodioxine [PMID 21632981, 32109520]; 4,4'-sulfonyldiphenol [PMID 31601247, 34979203]; Aflatoxin B2 alpha [PMID 30157460]; Arsenic [PMID 25304211]; Arsenic Trioxide [PMID 26705709]; N(alpha)-methyl-L-tryptophan [PMID 31054353]; Nor-9-carboxy-delta9-THC [PMID 30521419]; Resveratrol [PMID 12569576, 23557933]; Zinc deficiency [PMID 16979875]; aflatoxin B1 [PMID 20106945, 21632981, 21641981, 27153756, 30157460]; all-trans-retinoic acid [PMID 21934132]; benzo[a]pyrene [PMID 20106945, 21632981, 21871943, 26238291, 27901495, 30157460]; benzo[a]pyrene diol epoxide I [PMID 26238291]; benzo[e]pyrene [PMID 30157460]; bisphenol A [PMID 31601247]; bisphenol F [PMID 31601247]; butanal [PMID 26079696]; calcitriol [PMID 21592394]; cisplatin [PMID 27392435]; crocidolite asbestos [PMID 29523930]; dorsomorphin [PMID 27188386]; ellagic acid [PMID 12002526]; ethyl methanesulfonate [PMID 23649840]; ethylparaben [PMID 37690743].
PTPRN2 is affected by formaldehyde [PMID 23649840]; fulvestrant [PMID 31601247]; iron dichloride [PMID 35984750]; lead(0) [PMID 31636367]; methapyrilene [PMID 30157460]; methyl methanesulfonate [PMID 23649840]; panobinostat [PMID 26272509, 27188386]; paracetamol [PMID 26690555, 29067470]; pesticide [PMID 29459480]; phenylmercury acetate [PMID 26272509, 27188386]; phorbol 13-acetate 12-myristate [PMID 16979875]; quercetin [PMID 21632981]; silicon dioxide [PMID 25895662]; sodium arsenite [PMID 28589171]; temozolomide [PMID 31758290]; testosterone [PMID 21592394]; trichostatin A [PMID 24935251, 26272509, 27188386]; triclosan [PMID 30510588]; tris(2-butoxyethyl) phosphate [PMID 29024780]; valproic acid [PMID 26272509, 27188386]; vorinostat [PMID 26272509, 27188386].